MNXR95758: Aldehyde dehydrogenase hexanal NAD

Reaction: NADH + hexanoate + 2 H(+) = hexanal + NAD(+) + H2O
Mass and charge balanced.
EC numbers: 1.2.1.3 (aldehyde dehydrogenase (NAD(+))); 1.2.1.36 (retinal dehydrogenase); 1.2.1.48 (long-chain-aldehyde dehydrogenase); 1.2.1.5 (aldehyde dehydrogenase [NAD(P)(+)])

The same reaction in each source database:
- BiGG ALDD6 (Aldehyde dehydrogenase hexanal NAD): 2 H+ + Hexanoate (n-C6:0) + Nicotinamide adenine dinucleotide - reduced = H2O H2O + Nicotinamide adenine dinucleotide + Hexanal C6H12O
- Rhea 67276: hexanal + NAD(+) + H2O = hexanoate + NADH + 2 H(+)
- SABIO-RK 6790: NAD+ + H2O + Hexanal = NADH + H+ + Hexanoate
- ModelSEED rxn09973 (aldehyde dehydrogenase [NAD(P)+]; ALDEHYDE-DEHYDROGENASE-NADORNOP+-RXN.c.metaexp.HEXANAL_HEXANOATE_NAD_NADH; ALDH; aldehyde dehydrogenase (hexanal, NAD); aldehyde:NAD(P)+ oxidoreductase): H2O + NAD + hexanal = NADH + 2 H+ + Hexanoate
